Pathway figure: Integrated Phytochemical Analysis Based on UPLC–MS/MS and Network Pharmacology Approaches to Explore the Effect of Odontites vulgaris Moench on Rheumatoid Arthritis
Paper: Integrated Phytochemical Analysis Based on UPLC–MS/MS and Network Pharmacology Approaches to Explore the Effect of Odontites vulgaris Moench on Rheumatoid Arthritis. Mingyue Ji, et al. Front Pharmacol. 2021;12:707687. PMC8435626, F8
Possible Homo sapiens genes, matched automatically to the figure's text: SYK, APP, CCND1

Caption: (A) Cytoscape Network diagram [(Aa). Compound-Target diagram; (Ab). Target-Pathway Diagram]; (B) PI3K-Akt signaling pathway.
